# vapB30 regulon

Organism: Mycobacterium tuberculosis H37Rv
Source: CoryneRegNet 7

Activated targets (1):
- vapB30 (Rv0623), antitoxin VapB30: experimental (Minch et al. 2015), PMID 25581030

Regulator gene: Rv0623, antitoxin VapB30
